DNA-directed RNA polymerases I and III subunit RPAC2
KEGG ortholog K03020
Symbol: RPAC2, RPC19, POLR1D

## Pathways
* RNA polymerase (map03020)
* Cytosolic DNA-sensing pathway (map04623)

## Diseases
* Treacher Collins syndrome (H00610)

## Functional classification
* KEGG Orthology (KO) > Brite Hierarchies > Protein families: genetic information processing > Transcription machinery
* Transcription machinery > Eukaryotic type > RNA polymerase III system > RNA polymerase III > Core subunits
* Transcription machinery > Eukaryotic type > RNA polymerase I system > RNA polymerase I > Core subunits
* RNA polymerases [br01611.html] > RNA polymerases in prokaryotes and eukaryotes

## Genes in model organisms
* Homo sapiens (human): POLR1D
* Mus musculus (house mouse): Polr1d
* Drosophila melanogaster (fruit fly): Polr1D
* Caenorhabditis elegans (nematode): rpac-19
* Saccharomyces cerevisiae (budding yeast): RPC19
* Arabidopsis thaliana (thale cress): RPC14
* Danio rerio (zebrafish): polr1d
* Schizosaccharomyces pombe (fission yeast): rpc19
* Oryza sativa japonica (Japanese rice): 4351715

## Cross-references
* COG: COG1761

## References
* Engel C et al. RNA polymerase I structure and transcription regulation. Nature 502:650-5 (2013) doi:10.1038/nature12712
